novofumigatonin biosynthetic gene cluster (FunBGCs FBGC00016)

Organism: Aspergillus novofumigatus IBT 16806
Core enzymes: NR-PKS, TC (Pyr4), PT (UbiA)

Genes, in cluster order
- nvfA (P174DRAFT_455569; XP_024677082.1; 2460 aa, +): polyketide synthase NvfA
- nvfB (P174DRAFT_425997; XP_024677081.1; 316 aa, +): UbiA-like prenyltransferase NvfB
- nvfC (P174DRAFT_465152; XP_024677080.1; 257 aa, -): short-chain dehydrogenase/reductase NvfC
- nvfD (P174DRAFT_465151; XP_024677079.1; 250 aa, -): alpha/beta hydrolase-like epimerase NvfD
- nvfE (P174DRAFT_334013; XP_024677078.1; 327 aa, +): nonheme iron-dependent isomerase NvfE
- nvfF (P174DRAFT_425993; XP_024677077.1; 298 aa, -): 2OG-Fe(II)-dependent dioxygenase NvfF
- nvfG (P174DRAFT_465148; XP_024677076.1; 342 aa, -): short-chain dehydrogenase/reductase NvfG
- nvfH (P174DRAFT_425991; XP_024677075.1; 661 aa, -): FAD-dependent monooxygenase NvfH
- nvfI (P174DRAFT_436154; XP_024677074.1; 278 aa, +): 2OG-Fe(II)-dependent dioxygenase NvfI
- nvfJ (P174DRAFT_425989; XP_024677073.1; 278 aa, -): methyltransferase NvfJ
- nvfK (P174DRAFT_473479; XP_024677072.1; 470 aa, +): FAD-dependent monooxygenase NvfK
- nvfL (P174DRAFT_380360; XP_024677071.1; 243 aa, -): terpene cyclase NvfL
- nvfM (P174DRAFT_436150; XP_024677070.1; 327 aa, +): short-chain dehydrogenase/reductase NvfM

References: PMID 29968715, doi:10.1038/s41467-018-04983-2